# Mitogen-activated protein kinase KSS1 (KSS1, UniProt P14681)

Organism: Saccharomyces cerevisiae S288C
EC: 2.7.11.24

## Function
Together with closely related FUS3, KSS1 is the final kinase in the signal transduction cascade regulating activation/repression of the mating and filamentation pathways, induced by pheromone and nitrogen/carbon limitation, respectively. Phosphorylated KSS1 activates both pathways, whereas activated FUS3 activates the mating but suppresses the filamentation pathway. KSS1 activity is down-regulated by FUS3 during pheromone induction to prevent inappropriate activation of the filamentation pathway. During induction of filamentation, KSS1 activates the transcription factor STE12 resulting in its binding to and activation of filamentation specific genes. Non-activated KSS1 has a kinase-independent repressive effect on STE12 transcriptional activity, that is mediated by direct binding to STE12 and depends on the presence of DIG1 and DIG2, and that is required for the suppression of filamentation under normal growth conditions. SSN3/SRB10 contributes further to the suppression of filamentation under these conditions by reducing STE12 stability independent of KSS1. FUS3 can partially compensate for the lack of KSS1 but filamentation becomes constitutively induced at a low level in the absence of any signal. KSS1 phosphorylates STE7, STE5, FAR1, DIG1, DIG2, STE12, and SST2. - UniProt

## Regulation
Mitogen-activated protein kinase KSS1 inhibits (-) Phosphorylated down-regulator of invasive growth 1
Mitogen-activated protein kinase KSS1 inhibits (-) Phosphoprylated down-regulator of invasive growth 2